Peptidoglycan biosynthesis in Sulfurihydrogenibium sp. (strain YO3AOP1)

Class: Cell wall biogenesis

Member: UDP-N-acetylmuramate--L-alanine ligase, gene murC (SYO3AOP1_1214), UniProt B2VA52, EC 6.3.2.8
  UDP-N-acetyl-alpha-D-muramate + L-alanine + ATP = UDP-N-acetyl-alpha-D-muramoyl-L-alanine + ADP + phosphate + H(+) [RHEA:23372]
  Location: Cytoplasm
  Function: Cell wall formation.
  Evidence for the pathway: by sequence model
Member: UDP-N-acetylglucosamine--N-acetylmuramyl-(pentapeptide) pyrophosphoryl-undecaprenol N-acetylglucosamine transferase, gene murG (SYO3AOP1_0418), UniProt B2V7Y8, EC 2.4.1.227
  di-trans,octa-cis-undecaprenyl diphospho-N-acetyl-alpha-D-muramoyl-L-alanyl-D-glutamyl-meso-2,6-diaminopimeloyl-D-alanyl-D-alanine + UDP-N-acetyl-alpha-D-glucosamine = di-trans,octa-cis-undecaprenyl diphospho-[N-acetyl-alpha-D-glucosaminyl-(1->4)]-N-acetyl-alpha-D-muramoyl-L-alanyl-D-glutamyl-meso-2,6-diaminopimeloyl-D-alanyl-D-alanine + UDP + H(+) [RHEA:31227]
  Location: Cell inner membrane; Peripheral membrane protein; Cytoplasmic side
  Evidence for the pathway: by sequence model
Member: Glutamate racemase, gene murI (SYO3AOP1_0987), UniProt B2V9I5, EC 5.1.1.3
  L-glutamate = D-glutamate [RHEA:12813]
  Evidence for the pathway: by sequence model
